Organism: Homo sapiens
Source: HGNC, mainclass

Members (16):
KLK1, KLK10, KLK11, KLK12, KLK13, KLK14, KLK15, KLK2, KLK3, KLK4, KLK5, KLK6, KLK7, KLK8, KLK9, KLKB1

Category: Kallikreins